KDELR1 (Homo sapiens): relations recorded in Comparative Toxicogenomics Database
Gene-to-gene relations here were derived automatically, often by joining two papers through a shared chemical. They need not mean that one gene acts on the other.

KDELR1 has its state changed by AQP7 [PMID 11972053, 32406909]; AQP9 [PMID 11972053, 19341753, 32406909]; AS3MT [PMID 28537708, 32406909]; CTSL [PMID 23968587, 32406909]; GSTO1 [PMID 16930657, 32406909]; PNP [PMID 12928150, 19248796, 32406909]; SLCO1B1 [PMID 16479312, 32406909].
KDELR1 is affected by 5-aza-2'-deoxycytidine [PMID 17630775]; Arsenic [PMID 24525453]; Bisphenol B [PMID 34186270]; N(alpha)-methyl-L-tryptophan [PMID 31054353]; N-methyl-4-phenylpyridinium; U0126 [PMID 12710931]; acrolein [PMID 32699268]; alpha-pinene [PMID 32699268]; arsenite(3-) [PMID 32406909]; benzo[a]pyrene [PMID 27901495]; bisphenol A [PMID 33376534]; bortezomib [PMID 20977926]; cobalt dichloride [PMID 19376846]; diazinon [PMID 22964155]; genistein [PMID 16705744]; ivermectin [PMID 32959892]; ozone [PMID 32699268]; sunitinib [PMID 31533062]; temozolomide [PMID 31758290]; thimerosal [PMID 27188386]; volatile organic compound [PMID 32699268]; vorinostat [PMID 27188386].
KDELR1 is in a complex with G3BP1.